Curated chemical-gene interactions, Comparative Toxicogenomics Database
Organism: Rattus norvegicus

The compound results in increased expression of protein:
- Adipoq, Gpr18 (PMID 29274332)

Interactions in context:
- 1,3-dimethoxy-5-methyl-2-(3-methyl-6-(1-methylethenyl)-2-cyclohexen-1-yl)benzene inhibits the reaction [the compound inhibits the reaction [Streptozocin results in decreased secretion of ADIPOQ protein]] (PMID 29274332)
- 1,3-dimethoxy-5-methyl-2-(3-methyl-6-(1-methylethenyl)-2-cyclohexen-1-yl)benzene inhibits the reaction [the compound results in increased expression of ADIPOQ protein] (PMID 29274332)
- the compound inhibits the reaction [Streptozocin results in decreased secretion of ADIPOQ protein] (PMID 29274332)
- 1,3-dimethoxy-5-methyl-2-(3-methyl-6-(1-methylethenyl)-2-cyclohexen-1-yl)benzene inhibits the reaction [the compound inhibits the reaction [Streptozocin results in increased expression of ADIPOR1 protein]] (PMID 29274332)
- the compound inhibits the reaction [Streptozocin results in increased expression of ADIPOR1 protein] (PMID 29274332)
- 1,3-dimethoxy-5-methyl-2-(3-methyl-6-(1-methylethenyl)-2-cyclohexen-1-yl)benzene inhibits the reaction [the compound inhibits the reaction [Streptozocin results in increased expression of CAT protein]] (PMID 29274332)
- the compound inhibits the reaction [Streptozocin results in increased expression of CAT protein] (PMID 29274332)
- 1,3-dimethoxy-5-methyl-2-(3-methyl-6-(1-methylethenyl)-2-cyclohexen-1-yl)benzene inhibits the reaction [the compound results in increased expression of GPR18 protein] (PMID 29274332)
- the compound binds to and results in increased activity of GPR18 protein (PMID 29274332)
- 1,3-dimethoxy-5-methyl-2-(3-methyl-6-(1-methylethenyl)-2-cyclohexen-1-yl)benzene inhibits the reaction [the compound inhibits the reaction [Streptozocin results in decreased phosphorylation of MAPK1 protein]] (PMID 29274332)
- the compound inhibits the reaction [Streptozocin results in decreased phosphorylation of MAPK1 protein] (PMID 29274332)
- 1,3-dimethoxy-5-methyl-2-(3-methyl-6-(1-methylethenyl)-2-cyclohexen-1-yl)benzene inhibits the reaction [the compound inhibits the reaction [Streptozocin results in decreased phosphorylation of MAPK3 protein]] (PMID 29274332)
- the compound inhibits the reaction [Streptozocin results in decreased phosphorylation of MAPK3 protein] (PMID 29274332)
- 1,3-dimethoxy-5-methyl-2-(3-methyl-6-(1-methylethenyl)-2-cyclohexen-1-yl)benzene inhibits the reaction [the compound inhibits the reaction [Streptozocin results in decreased phosphorylation of NOS3 protein]] (PMID 29274332)
- the compound inhibits the reaction [Streptozocin results in decreased phosphorylation of NOS3 protein] (PMID 29274332)

Effects on cell and tissue processes:
- 1,3-dimethoxy-5-methyl-2-(3-methyl-6-(1-methylethenyl)-2-cyclohexen-1-yl)benzene inhibits the reaction [the compound inhibits the reaction [Streptozocin results in decreased activation of protein kinase B activity]], in Myocardium (PMID 29274332)
- the compound inhibits the reaction [Streptozocin results in decreased activation of protein kinase B activity], in Myocardium (PMID 29274332)
- 1,3-dimethoxy-5-methyl-2-(3-methyl-6-(1-methylethenyl)-2-cyclohexen-1-yl)benzene inhibits the reaction [the compound inhibits the reaction [Streptozocin results in increased lipid oxidation]], in Myocardium (PMID 29274332)
- 1,3-dimethoxy-5-methyl-2-(3-methyl-6-(1-methylethenyl)-2-cyclohexen-1-yl)benzene inhibits the reaction [the compound inhibits the reaction [[Streptozocin results in increased lipid oxidation] which results in increased abundance of Malondialdehyde]], in Myocardium (PMID 29274332)
- the compound inhibits the reaction [Streptozocin results in increased lipid oxidation], in Myocardium (PMID 29274332)
- the compound inhibits the reaction [[Streptozocin results in increased lipid oxidation] which results in increased abundance of Malondialdehyde], in Myocardium (PMID 29274332)
- 1,3-dimethoxy-5-methyl-2-(3-methyl-6-(1-methylethenyl)-2-cyclohexen-1-yl)benzene inhibits the reaction [the compound inhibits the reaction [Streptozocin promotes the reaction [Acetylcholine results in increased negative regulation of heart contraction]]], in Vagus Nerve (PMID 29274332)
- the compound inhibits the reaction [Streptozocin promotes the reaction [Acetylcholine results in increased negative regulation of heart contraction]], in Vagus Nerve (PMID 29274332)
- 1,3-dimethoxy-5-methyl-2-(3-methyl-6-(1-methylethenyl)-2-cyclohexen-1-yl)benzene inhibits the reaction [the compound inhibits the reaction [Streptozocin results in increased negative regulation of nitric oxide biosynthetic process]], in Serum (PMID 29274332)
- 1,3-dimethoxy-5-methyl-2-(3-methyl-6-(1-methylethenyl)-2-cyclohexen-1-yl)benzene inhibits the reaction [the compound inhibits the reaction [Streptozocin results in increased negative regulation of nitric oxide biosynthetic process]], in Myocardium (PMID 29274332)
- the compound inhibits the reaction [Streptozocin results in increased negative regulation of nitric oxide biosynthetic process], in Serum (PMID 29274332)
- the compound inhibits the reaction [Streptozocin results in increased negative regulation of nitric oxide biosynthetic process], in Myocardium (PMID 29274332)
- [1,3-dimethoxy-5-methyl-2-(3-methyl-6-(1-methylethenyl)-2-cyclohexen-1-yl)benzene results in increased negative regulation of response to drug] which results in decreased susceptibility to the compound, in Cardiovascular System (PMID 29274332)
- 1,3-dimethoxy-5-methyl-2-(3-methyl-6-(1-methylethenyl)-2-cyclohexen-1-yl)benzene inhibits the reaction [the compound results in increased negative regulation of systemic arterial blood pressure], in Cardiovascular System (PMID 29274332)
- the compound results in increased negative regulation of systemic arterial blood pressure, in Cardiovascular System (PMID 29274332)
- the compound results in increased vasodilation, in Mesenteric Arteries (PMID 10570211)
- Cannabidiol inhibits the reaction [the compound results in increased vasodilation], in Mesenteric Arteries (PMID 10570211)
- [Charybdotoxin co-treated with Apamin] inhibits the reaction [the compound results in increased vasodilation], in Mesenteric Arteries (PMID 10570211)

Compound: 4-(3-3,4-p-menthadien-(1,8)-yl)olivetol (MeSH C479832)
